Relations of Homo sapiens NOS3 in Comparative Toxicogenomics Database, through Pathway Commons
This database curates links between chemicals and genes. Its gene-to-gene pairs are inferred by rule, often only because both genes are linked to the same chemical, so the cited papers may not show a direct effect.

NOS3 catalyses a step that follows the step catalysed by ABCC2 [PMID 20562903, 29681089]; AGT [PMID 20562903, 29084084]; BDNF [PMID 17172126, 20562903]; CAV1 [PMID 18296501, 20562903]; CD28 [PMID 14607919, 20562903]; CPD [PMID 20562903, 21688280]; CPS1 [PMID 14718356, 20562903]; CSF1 [PMID 8193360, 20562903]; CSF1R [PMID 7884313, 20562903]; CSF2 [PMID 8193360, 20562903]; CYP2E1 [PMID 18845238, 20562903]; DDAH2 [PMID 20562903, 32135237]; EDN1 [PMID 11187978, 20562903]; ESR1 [PMID 18296501, 20562903]; F2 [PMID 8408661, 20562903, 22244921]; GCLM [PMID 12975258, 20562903]; HLA-DRB1 [PMID 17075829, 20562903]; HMOX1 [PMID 20562903, 20888885]; IFNG [PMID 10205001, 11161985, 11520904, 11529938, 11907163, 12244038 and 11 more]; IL1A [PMID 16968468, 20562903]; IL1B [PMID 7519435, 8903404, 8982730, 9312173, 9576743, 9698594 and 22 more]; IL4 [PMID 12115740, 20562903]; IL5 [PMID 18206661, 20562903]; INS [PMID 16373398, 20562903, 23504962, 28951307]; KNG1 [PMID 10535458, 12672649, 20562903].
NOS3 catalyses a step that follows the step catalysed by LEP [PMID 9312173, 20562903]; NOS1 [PMID 10206825, 10956627, 17098364, 20562903, 25766886]; NOS2 [PMID 8975779, 9288130, 9706149, 9743513, 10188978, 10450786 and 60 more]; NOX5 [PMID 18556569, 20562903]; NQO1 [PMID 17490654, 20562903]; PIK3CA [PMID 20562903, 25601987]; PPARG [PMID 16527820, 20562903]; PRKAA1 [PMID 20562903, 20580385]; PRL [PMID 20562903, 21688280]; PTGS2 [PMID 20562903, 21300668]; SLC7A7 [PMID 11544277, 20562903]; SOD1 [PMID 12489993, 20562903]; SOD2 [PMID 11929863, 20110409, 20562903, 23964924]; SRC [PMID 18296501, 20562903]; TNF [PMID 12723939, 16492401, 16754782, 16968468, 17026986, 17157857 and 7 more]; XDH [PMID 20562903, 20888885].
NOS3 catalyses a step that precedes the step catalysed by AGT [PMID 10956627, 11740345, 12677255, 15207323, 15956360, 16344378 and 12 more]; IFNG [PMID 10956627, 11740345, 12677255, 15207323, 15956360, 16344378 and 13 more]; IL1B [PMID 17605605, 21954917, 22134029]; INS [PMID 10956627, 11740345, 12677255, 15207323, 15956360, 16344378 and 13 more]; MPO [PMID 12677255, 19011239, 20020783, 22134029, 34085520]; SOD2 [PMID 12489993, 12692005, 15964507, 16619034, 16716906, 17895890 and 6 more]; TNF [PMID 10956627, 11740345, 12677255, 15207323, 15956360, 16344378 and 12 more].
NOS3 changes the state of BID [PMID 10956627, 11740345, 12677255, 15126337, 15207323, 15956360 and 12 more]; CASP3 [PMID 10222263, 10956627, 11740345, 12677255, 15126337, 15207323 and 13 more]; CASP7 [PMID 10222263, 10956627, 11740345, 12677255, 15207323, 15956360 and 12 more]; CCL2 [PMID 12489993, 12692005, 16716906, 19011239, 19158351, 19696404]; CCL5 [PMID 10956627, 11740345, 12677255, 13678430, 15207323, 15956360 and 12 more]; CXCL10 [PMID 10956627, 11740345, 12677255, 13678430, 15207323, 15956360 and 12 more]; CYCS [PMID 10222263, 10356289, 10358093, 10956627, 11740345, 12677255 and 14 more]; GUCY1A1 [PMID 7526779, 8782602, 9173876, 10956627, 11463332, 11740345 and 20 more]; GUCY1B1 [PMID 7526779, 8782602, 9173876, 10956627, 11463332, 11740345 and 20 more]; HPRT1 [PMID 10956627, 11740345, 12677255, 15207323, 15956360, 16344378 and 13 more]; IDO1 [PMID 10956627, 11740345, 12677255, 15207323, 15956360, 16344378 and 12 more]; IFNG [PMID 10956627, 11740345, 12677255, 13678430, 15207323, 15956360 and 12 more]; IL10 [PMID 10956627, 11740345, 12677255, 13678430, 15207323, 15956360 and 12 more]; IL5 [PMID 10956627, 11740345, 12677255, 13678430, 15207323, 15956360 and 12 more]; MT1A [PMID 10548558, 10956627, 11740345, 12677255, 15207323, 15956360 and 12 more]; PARP1 [PMID 10811113, 10956627, 11740345, 12677255, 15126337, 15207323 and 14 more]; PTK2 [PMID 9388267, 9706149, 9755104, 10811113, 10828028, 10956627 and 20 more]; SERPINE1 [PMID 11681624, 12489993, 12692005, 16716906, 19011239, 19696404]; TGFB1 [PMID 12489993, 12692005, 16716906, 19011239, 19268487, 19696404]; TK1 [PMID 10956627, 11740345, 12677255, 15207323, 15956360, 16344378 and 13 more]; TNF [PMID 10956627, 11740345, 12677255, 13678430, 15207323, 15956360 and 12 more].
NOS3 controls consumption of diquat [PMID 12489993, 12692005, 16716906, 19011239]; ethanol [PMID 12677255, 19011239, 20020783, 22134029]; menadione [PMID 19696404]; paraquat [PMID 12489993, 12692005, 16716906, 19011239].
NOS3 controls expression of FABP1 [PMID 12401884].
NOS3 controls production of nitric oxide [PMID 7515611, 7526779, 7545544, 7558036, 8782602, 9173876 and 42 more]; nitrites [PMID 22134029]; superoxide [PMID 1763037, 10029572, 11879202, 12489993, 12692005, 15927447 and 4 more].
NOS3 has its expression controlled by ADIPOQ; AGT; AGTR2 [PMID 18551021]; ARG1 [PMID 31525342]; CRP; ESR1 [PMID 11583108, 14742696]; ESR2 [PMID 11583108, 14742696]; FOXO1 [PMID 23583951]; FOXO3 [PMID 23583951]; IFNG; IL1B; KLF2 [PMID 19815564]; MAP2K5 [PMID 19815564]; PPARA; PPARD; SIRT1 [PMID 20960276, 23583951]; TNF; TP53 [PMID 19846903]; TRPM7 [PMID 24223965].
NOS3 has its state changed by AKR1C3 [PMID 19105596, 21910479]; AKR7A2 [PMID 19105596, 21910479]; ALB [PMID 11961005, 19105596]; ALOX5 [PMID 10698703, 19105596]; AOC3 [PMID 16081681, 19105596]; APP [PMID 12192006, 19105596, 24276282]; ATP7A [PMID 19105596, 29058724]; CAT [PMID 7491977, 9825118, 11297530, 11641398, 18930813, 19105596 and 7 more]; CSF2 [PMID 19105596, 37871686]; CXCL12; CYP1A1 [PMID 19105596, 25061110]; CYP1A2 [PMID 19105596, 25061110]; CYP2C9 [PMID 19105596, 25061110]; CYP2D6 [PMID 19105596, 25061110]; CYP2E1 [PMID 19105596, 25061110]; CYP3A4 [PMID 19105596, 25061110]; CYP4A11 [PMID 19105596, 25061110]; DCXR [PMID 19105596, 28595002]; DDAH2 [PMID 32135237]; ESR1 [PMID 10376603, 11029403, 11044445, 11369763, 11981029, 12431978 and 3 more]; ESR2 [PMID 10376603, 11029403, 11044445, 11369763, 11981029, 12431978 and 2 more]; F2; GPX1 [PMID 8824885, 19105596]; HDAC3 [PMID 20705923]; HTN3 [PMID 18975018, 19105596].
NOS3 has its state changed by IAPP [PMID 19105596, 23793354]; IFNG [PMID 1883394, 8125934, 9846481, 10677043, 11287959, 11972023 and 13 more]; IGF1 [PMID 19105596, 22843358]; IL13 [PMID 19105596, 24518246]; IL1B [PMID 10802230, 19105596]; INS [PMID 19105596, 22031853]; NQO1 [PMID 9343371, 15044633, 19105596]; PIK3CA [PMID 25601987]; POR [PMID 19105596, 20561902, 21215309, 25061110, 27558805, 29058724]; PPARD [PMID 19906781]; PRDX1 [PMID 19105596]; PRKCD [PMID 17210830, 19105596, 25523949]; PRNP [PMID 17112476, 19105596]; PTGS2 [PMID 22982565]; RAD50 [PMID 21300668]; SIRT6 [PMID 19105596, 36356655]; SLC45A4 [PMID 19105596, 29058724]; SLC8A1 [PMID 10329968, 23788629]; SNCA [PMID 19105596]; SOD1 [PMID 8824885, 12489993, 19105596]; SOD2 [PMID 10464329, 11297530, 12538496, 16162655, 16910777, 18930813 and 5 more]; TNF [PMID 7534305, 9374527, 10802230, 12723939, 19105596, 19608869 and 1 more]; VEGFA [PMID 19105596, 21282639, 31162603].
NOS3 is affected by (-)-epigallocatechin 3-gallate [PMID 20021702, 20706672]; (R,R,R)-alpha-tocopherol [PMID 16949522]; 1,4-bis(2-ethylhexyl) sulfosuccinate [PMID 26135921]; 17beta-estradiol [PMID 10376603, 11029403, 11044445, 11369763, 11583108, 11779577 and 14 more]; 2,2',4,4'-Tetrabromodiphenyl ether [PMID 31675489]; 2,3,7,8-tetrachlorodibenzodioxine [PMID 11007951, 19933214, 20106945, 21632981, 28213091, 33387578]; 2,4,6-tribromophenol [PMID 31675489]; 2,4-dibromophenyl 2,4,6-tribromophenyl ether [PMID 31675489]; 2-(2-amino-3-methoxyphenyl)chromen-4-one [PMID 12821261, 15358673]; 2-Ethylhexanoic acid [PMID 10581215]; 22-Hydroxycholesterol [PMID 19426978]; 25-hydroxycholesterol [PMID 19426978]; 3,3',4,4',5-pentachlorobiphenyl [PMID 21513769]; 3,3',5,5'-tetrabromobisphenol A [PMID 31675489]; 4-hydroxy-TEMPO [PMID 11230275, 11454931]; 5-aza-2'-deoxycytidine [PMID 16367923]; 6-chloro-2,3,4,9-tetrahydro-1H-carbazole-1-carboxamide [PMID 30431688]; 7,8-diacetoxy-4-methylcoumarin [PMID 24103856]; 9,10-phenanthroquinone [PMID 34391839]; ATP [PMID 24300283]; Aflatoxin B2 alpha [PMID 30157460]; Arsenic [PMID 25110733]; Arsenic Trioxide [PMID 17559834, 18414637, 20458559]; BAPTA [PMID 23836447]; Ca ++ [PMID 10376602, 10376603, 10908731, 11425855, 11978735, 12171920 and 6 more].
NOS3 is affected by Calcimycin [PMID 19837105, 20020783]; Clofop [PMID 9869165, 15273253, 16023994]; DDE [PMID 28273962]; GW 501516 [PMID 22886847]; GW 6471 [PMID 20520642, 23872139]; GW 7647 [PMID 18003597, 20143881, 25491112, 28571686, 29421333]; GW 9662 [PMID 17047030]; Glucose [PMID 10502298, 11696579, 15490108, 17075048, 17090780, 17855661 and 7 more]; L-arginine [PMID 32135237]; L-ascorbic acid [PMID 11243424, 15719745]; L-erythro-7,8-dihydrobiopterin [PMID 19011239]; LY294002 [PMID 11788791, 12821261, 19446813, 19616084, 19767878, 19906781 and 7 more]; Manganese [PMID 21300668]; Monobutylphthalate [PMID 16326050]; N(alpha)-methyl-L-tryptophan [PMID 31054353]; N(gamma)-nitro-L-arginine methyl ester [PMID 28624453, 32479886]; N,N,N',N'-tetrakis(2-pyridylmethyl)ethylenediamine [PMID 19637192]; N-acetyl-L-cysteine [PMID 17026986, 19837105, 26906511, 28273962]; N-benzyloxycarbonyl-L-leucyl-L-leucyl-L-leucinal [PMID 20229525]; N-desethylamiodarone [PMID 16479044]; N-methyl-4-phenylpyridinium [PMID 12710931]; Nafenopin [PMID 7684926, 18079279, 24812009]; Nicotine [PMID 11166759]; Osajin [PMID 20706672]; PD123319 [PMID 18551021].
NOS3 is affected by Pomiferin [PMID 20706672]; Resveratrol [PMID 11178103, 12270858, 14990356, 15615701, 15740983, 16150460 and 37 more]; Rosavin [PMID 20706672]; Rosiglitazone [PMID 16527820, 18007078, 19767878]; SB 203580 [PMID 11788791]; SKF-96365 hydrochloride [PMID 15183461]; Sodium salicylate [PMID 23504962]; Tanshinone I [PMID 15849732]; Tenofovir [PMID 23640862]; Tesaglitazar [PMID 12401884]; Tiron [PMID 23788629]; U0126 [PMID 18710710, 22314268, 24223965, 24685774, 26906511, 27431321]; Vanadium [PMID 19000753]; Y-27632 [PMID 17322126]; Zinc deficiency [PMID 19637192]; acetaldehyde [PMID 18003597]; acetylsalicylic acid [PMID 15646027, 16816107, 19520256, 20705923]; aflatoxin B1 [PMID 30157460]; agmatine [PMID 35747990]; alcohol [PMID 24300283]; aldrin [PMID 28273962]; all-trans-retinoic acid [PMID 16043647]; alpha-Zearalanol [PMID 16757814]; alpha-hexachlorocyclohexane [PMID 28273962]; amiodarone [PMID 16479044].
NOS3 is affected by anagliptin [PMID 31586451]; apocynin [PMID 19878672]; aristolochic acid A [PMID 33212167]; arsenite(3-) [PMID 11788791, 22244921]; atorvastatin [PMID 12490971, 15166393, 16410222, 21585521, 23091284, 25517390]; atrazine [PMID 27431321]; axitinib [PMID 27044328]; azoxystrobin [PMID 34642769]; benzo[a]pyrene [PMID 20624995, 24685774, 27901495, 30157460]; benzo[a]pyrene diol epoxide I [PMID 28529061]; benzo[e]pyrene [PMID 30157460]; benzoic acid [PMID 15740983]; beta-naphthoflavone [PMID 32858204]; bezafibrate [PMID 9836514, 9869165, 10585473, 10933891, 11292061, 11527545 and 10 more]; bis(2-chloroethyl) sulfide [PMID 19397961]; bis(2-ethylhexyl) phthalate [PMID 10581215, 16954067, 27996362]; bisphenol A [PMID 22045264, 25103225, 25663485, 26063408, 27622962, 29964091 and 6 more]; bradykinin [PMID 24839774]; caffeic acid [PMID 15740983]; candesartan; cantharidin [PMID 32726682]; capsaicin [PMID 19846903]; carvedilol [PMID 31066085]; chlorogenic acid [PMID 20706672]; chlorpyrifos [PMID 32526215].
NOS3 is affected by cilostazol [PMID 18556572, 19520256]; citronellol [PMID 21597168]; clofibrate [PMID 7684926, 9869165, 11022051, 18375207, 18504957, 18812576 and 1 more]; cobalt dichloride [PMID 28624453]; cocaine [PMID 17420087, 18813882]; coenzyme Q10 [PMID 23640862]; cordycepin [PMID 36731150]; curcumin [PMID 18660423, 23452621]; cyanidin [PMID 15740983]; cyclodextrin [PMID 18296501]; cycloheximide [PMID 11007951]; cyclosporin A [PMID 12352326, 25562108]; daidzein [PMID 16840783]; deguelin [PMID 19336726, 34642769]; dehydroepiandrosterone [PMID 18079279]; dexamethasone [PMID 10484530, 19853017, 20068362, 23426970, 30940551]; diallyl disulfide [PMID 20229525]; diallyl trisulfide [PMID 20229525]; dibenziodolium [PMID 26906511]; dibutyl phthalate [PMID 34902519, 36089060]; dichloroacetic acid [PMID 9703482, 10581215]; digitoxin [PMID 19446813]; dioxygen [PMID 10747003, 10956627, 12829860, 18001528, 22815834, 23424623 and 4 more]; dorsomorphin [PMID 20580385, 22982565, 29991592, 35747990]; doxorubicin [PMID 31066085].
NOS3 is affected by edaravone [PMID 15721014]; endosulfan [PMID 28273962, 32044604]; equol [PMID 16840783, 21300668]; estriol [PMID 12547825]; ethanol [PMID 18003597]; ethylene glycol bis(2-aminoethyl)tetraacetic acid [PMID 19837105, 20020783]; everolimus [PMID 19520256]; fenofibrate [PMID 14751809, 16442496, 20580385]; fenpyroximate [PMID 34642769]; fluoranthene [PMID 15183461]; fluorene [PMID 15183461]; fluoride salt [PMID 21329685]; folic acid [PMID 17357445, 26906511, 28624453]; fructose [PMID 15752949, 18508964, 26488877]; fulvestrant [PMID 14742696, 21791144, 21884717, 22982565, 31601247, 36089060]; gemfibrozil [PMID 9869165, 12244038, 20953357, 27506419]; genistein [PMID 16840783, 20021702, 20706672, 23452621]; geraniol [PMID 21597168]; ginsenoside Re [PMID 17490654]; glycochenodeoxycholic acid [PMID 19837105, 20020783]; hexachlorobenzene [PMID 32526215]; hexadecanoic acid [PMID 25815690, 35747990]; homocysteine [PMID 16757814, 17357445, 20305681]; hydrogen peroxide [PMID 10679488, 12162424, 14607919, 18234130, 19105596, 20021702 and 6 more]; icariin [PMID 15329286, 17499557].
NOS3 is affected by iron dextran [PMID 32135237]; isorhamnetin [PMID 16891912]; isosorbide dinitrate [PMID 15719745]; lamivudine [PMID 23640862]; lead diacetate [PMID 11230275, 11454931, 11729227]; lead(II) chloride [PMID 25410796]; levamisole [PMID 11139434]; linoleic acid [PMID 16895544, 25786526]; lipid; lipopolysaccharide [PMID 23788629]; mangiferin [PMID 15975614]; masoprocol [PMID 22037733]; medroxyprogesterone acetate [PMID 15358673]; melatonin [PMID 21585521]; metformin; methapyrilene [PMID 30157460]; methotrexate [PMID 21678067, 24449571]; methylarsonous acid [PMID 17619801]; mevalonic acid [PMID 17322126, 20493886]; mifepristone [PMID 15358673, 17490654, 18710710]; miquelianin [PMID 23504962]; mono(2-ethyl-5-oxohexyl) phthalate [PMID 28571686]; mono(2-ethylhexyl) phthalate [PMID 10581215, 27551952, 28571686]; monobenzyl phthalate [PMID 27551952]; myricitrin [PMID 23639522].
NOS3 is affected by naphthalene [PMID 15183461]; nebivolol [PMID 17977009]; nickel atom [PMID 23788629]; nickel dichloride [PMID 15183461]; nifedipine [PMID 20562903]; nitric oxide; nitroprusside [PMID 17855661]; nonanoic acid [PMID 23391484]; norathyriol [PMID 18393431]; okadaic acid [PMID 15178457, 18079279]; oleic acid [PMID 16895544, 27996362]; orotic acid [PMID 25601987]; ozone [PMID 17355223]; p-Coumaric acid [PMID 15740983]; p-coumaric acid [PMID 15740983]; paclitaxel [PMID 19520256, 19815708]; palytoxin [PMID 23142474]; perfluorobutanesulfonic acid [PMID 28857218]; perfluorobutyric acid [PMID 19359353, 23391484, 28857218]; perfluorodecanoic acid [PMID 18504957, 23391484]; perfluorododecanoic acid [PMID 22107727, 28857218]; perfluoroheptanoic acid [PMID 22107727]; perfluorohexanesulfonic acid [PMID 28857218, 30203046]; perfluorohexanoic acid [PMID 23391484, 28857218]; perfluorononanoic acid [PMID 18504957, 28857218, 30203046].
NOS3 is affected by perfluorooctane-1-sulfonic acid [PMID 15071170, 17047030, 18504957, 20936131, 22269386, 30203046 and 1 more]; perfluorooctanesulfonamide [PMID 15071170, 28857218]; perfluorooctanoic acid [PMID 9688458, 10581215, 17047030, 18467677, 18504957, 22107727 and 8 more]; perfluoropentanoic acid [PMID 28857218]; perfluoroundecanoic acid [PMID 18504957, 22107727]; peroxynitrous acid [PMID 11509453]; phenylarsine oxide [PMID 9546377]; phloretin [PMID 20021702]; phlorizin [PMID 20021702]; picoxystrobin [PMID 34642769]; pinostrobin [PMID 37777166]; pioglitazone [PMID 15273253, 23150725]; pirinixic acid [PMID 7684926, 8700121, 9703482, 9869165, 10403814, 10581215 and 27 more]; plerixafor [PMID 18660423]; polycyclic arene [PMID 15183461]; progesterone [PMID 15358673, 16436525, 18710710, 21558462]; propazine [PMID 27431321]; protoporphyrin [PMID 23624237]; puerarin [PMID 20706672, 21884717]; quercetin [PMID 15740983, 16891912, 18393431, 19207477, 20021702, 21632981 and 2 more]; ritonavir [PMID 15681703, 16123675, 22037733]; rosuvastatin calcium [PMID 18162361, 21562509]; rotenone [PMID 11382920, 21300668, 34642769]; roxarsone [PMID 18414637]; saponin [PMID 20230881].
NOS3 is affected by sapropterin [PMID 11368234, 16716906, 19011239, 23753407]; sepiapterin [PMID 11243424]; sibutramine [PMID 27838152]; simazine [PMID 22984576, 27431321]; simvastatin [PMID 10188333, 11087217, 11470468, 12379581, 12406854, 12963647 and 12 more]; sirolimus [PMID 19520256, 19815708]; sodium arsenite [PMID 12703962, 25218292]; sodium azide [PMID 17045927]; superoxide [PMID 21300668]; tacrolimus hydrate [PMID 12352326]; tebufenpyrad [PMID 34642769]; terbutylazine [PMID 27431321]; testosterone [PMID 21688280, 21843929]; tetrachloroethene [PMID 10581215]; tetramethylpyrazine [PMID 32135237]; toluene 2,4-diisocyanate [PMID 12974195]; torcetrapib [PMID 21920972]; trans-cinnamic acid [PMID 15740983]; trichloroacetic acid [PMID 9703482, 10581215]; trichloroethene [PMID 10581215, 17719164]; tris(2-butoxyethyl) phosphate [PMID 29024780]; troglitazone [PMID 16949522]; ubiquinones [PMID 20020783]; urea [PMID 15798002]; vanillic acid [PMID 15740983].
NOS3 is affected by wortmannin [PMID 11788791, 15358673, 16442496, 18296501, 18710710, 19767878 and 2 more]; zidovudine [PMID 23640862].
NOS3 is in a complex with CALM1; CAV1 [PMID 11425855, 16807357, 17127434]; FOXO1; FOXO3; SIRT1; SP1.